12-oxo-(5S)-hydroxy-(6E,8E,10E,14Z)-eicosatetraenoate (cpd37469) in ModelSEED biochemistry

formula C20H29O4, charge -1; SMILES CCCCC/C=C\CC(=O)/C=C/C=C/C=C/[C@@H](O)CCCC(=O)[O-]; InChIKey SJVWVCVZWMJXOK-TWMXWPQVSA-M

Synonyms: (5S,6E,8E,10E,14Z)-5-hydroxy-12-oxoicosa-6,8,10,14-tetraenoate; (5S,6E,8E,10E,14Z)-5-hydroxy-12-oxoicosatetraenoate; 12-dehydro-6-trans-leukotriene B4(1-); 12-keto-(5S)-hydroxy-(6E,8E,10E,14Z)-icosatetraenoate; 12-keto-6-trans-leukotriene B4(1-); 12-oxo-6-trans-LTB4(1-)

ChEBI 133974

Formed in:
- NADP + 6-trans-leukotriene B4 <=> NADPH + H+ + 12-oxo-(5S)-hydroxy-(6E,8E,10E,14Z)-eicosatetraenoate (rxn53099)
- NADP + (5S,12S)-dihydroxy-(6E,10E,12E,14Z)-eicosatetraenoate <=> NADPH + H+ + 12-oxo-(5S)-hydroxy-(6E,8E,10E,14Z)-eicosatetraenoate (rxn53101)